Ankrd17 (MGI:MGI:1932101)
Organism: Mus musculus
Type: Gene Ontology causal activity model

Annotated activities:
- Ankrd17 acts causally upstream of or within blood vessel maturation [mutant phenotype: PMID 19619540]
- Ankrd17 acts causally upstream of or within negative regulation of smooth muscle cell differentiation [mutant phenotype: PMID 19619540]
- Ankrd17 acts causally upstream of or within endoderm development [author statement supported by traceable reference: PMID 11165478]
Other statements:
- Ankrd17 (located in nucleus (part of spermatocyte)) [direct assay: PMID 22190705]